USP1: pathway-derived functional interactions
Reactome functional interaction network. Organism: Homo sapiens.

USP1 inhibits (-) [inhibition] DCLRE1A, EME1, ERCC1, ERCC4, FAN1, MUS81, SLX1A, SLX4.
USP1 is functionally linked, without direction, to [activation, catalysis, inhibition] FANCD2, FANCI.
USP1 is functionally linked, without direction, to [catalysis, inhibition, same complex, shared input] RPS27A, UBA52, UBB, UBC.
USP1 is functionally linked, without direction, to [catalysis, inhibition] CENPS, CENPX, FAAP100, FAAP20, FAAP24, FANCA, FANCB, FANCC, FANCE, FANCF, FANCG, FANCL, FANCM.
USP1 is functionally linked, without direction, to [same complex, shared input] PCNA, RFC1, RFC2, RFC3, RFC4, RFC5, RPA1, RPA2, RPA3.
USP1 is functionally linked, without direction, to [same complex] WDR48.